cyclohexanone monooxygenase
KEGG ortholog K03379
Symbol: chnB
EC: 1.14.13.22

## Reactions catalysed
Cyclohexanone + Oxygen + NADPH + H+ <=> epsilon-Caprolactone + NADP+ + H2O (R02231)
NADPH + 2-Hydroxycyclohexan-1-one + H+ + Oxygen <=> NADP+ + 1-Oxa-2-oxo-3-hydroxycycloheptane + H2O (R06622)

## Pathways
Caprolactam degradation (map00930)
Microbial metabolism in diverse environments (map01120)
Degradation of aromatic compounds (map01220)

## Functional classification
Enzymes > 1. Oxidoreductases > 1.14  Acting on paired donors, with incorporation or reduction of molecular oxygen > 1.14.13  With NADH or NADPH as one donor, and incorporation of one atom of oxygen into the other donor > 1.14.13.22  cyclohexanone monooxygenase

## Cross-references
GO: 0018667

## References
Iwaki H et al. Identification of a transcriptional activator (ChnR) and a 6-oxohexanoate dehydrogenase (ChnE) in the cyclohexanol catabolic pathway in Acinetobacter sp. Strain NCIMB 9871 and localization of the genes that encode them. Appl Environ Microbiol 65:5158-62 (1999) doi:10.1128/AEM.65.11.5158-5162.1999
